Major NAD biosynthetic pathways in lower eukaryotes and invertebrates vs
The NAD World: A new systemic regulatory network for metabolism and aging – Sirt1, systemic NAD biosynthesis, and their importance. Shin-ichiro Imai. Cell Biochem Biophys. ;53(2):65-74. PMC2734380, F2

Major NAD biosynthetic pathways in lower eukaryotes and invertebrates vs. mammals and the enzymatic reaction of nicotinamide phosphoribosyltransferase (Nampt). (A) The NAD biosynthetic pathway in the budding yeast Saccharomyces cerevisiae and invertebrates, such as C. elegans and Drosophila. The de novo pathway from tryptophan is not shown in this scheme. Pnc1, nicotinamidase; Npt1, nicotinic acid phosphoribosyltransferase; Nma1 and Nma2, nicotinic acid mononucleotide adenylyltransferase 1 and 2; Qns1, NAD synthetase; Sir2, silencing information regulator 2; Nic, nicotinamide; Na, nicotinic acid; NaMN, nicotinic acid mononucleotide. (B) The NAD biosynthetic pathway from nicotinamide in mammals. The pathways from tryptophan and nicotinic acid are not shown in this scheme. Sirt1 and other mammalian sirtuins are representative enzymes that catalyze NAD for their enzymatic activities. Nampt, nicotinamide phosphoribosyltransferase; Nmnat, nicotinamide mononucleotide adenylyltransferase; NMN, nicotinamide mononucleotide. (C) The reaction catalyzed by Nampt. PRPP, 5-phosphoribosyl 1-pyrophosphate; PPi, inorganic pyrophosphate.

Candidate Drosophila melanogaster genes, from OCR of the figure and alias matching: na, Nmnat, Sirt1
